Organism: Clostridiales bacterium 1_7_47_FAA
Source: RegPrecise 3
Regulator type: Transcription factor
Regulation mode: repressor
Size: 3 genes in 1 operons
Method: comparative genomics reconstruction; positions are relative to the first gene's start codon

Regulated operons:
Operon treP-Cbac1_010100011690-treA
  Sites: AACTTGTTTAAACAAGAT at -113 (score 5.3); AACTTGTTTAAACAAGAT at -78 (score 5.3)
  treP (Cbac1_010100011695): Trehalose-specific PTS system, EIIABC component (EC 2.7.1.69)
  Cbac1_010100011690: hypothetical protein
  treA (Cbac1_010100011685): Trehalose-6-phosphate hydrolase (EC 3.2.1.93)

Regulon: TreR regulon
Biological process: Trehalose utilization
Effector: Trehalose-6-phosphate
Regulator family: GntR/Others
Regulator locus tag: Cbac1_010100011700
Regulog: TreR - Clostridia-3
